GMP biosynthesis in Caldicellulosiruptor bescii (strain ATCC BAA-1888 / DSM 6725 / KCTC 15123 / Z-1320) (Anaerocellum thermophilum)

Class: Purine metabolism

Sub-pathway: GMP from XMP (L-Gln route)
Step 1 of 1: GMP synthase [glutamine-hydrolyzing], gene guaA (Athe_1432), UniProt B9MS76, EC 6.3.5.2
  XMP + L-glutamine + ATP + H2O = GMP + L-glutamate + AMP + diphosphate + 2 H(+) [RHEA:11680]
  Evidence for the pathway: by sequence model
